Organism: Chlorobium phaeovibrioides (strain DSM 265 / 1930) (Prosthecochloris vibrioformis (strain DSM 265))

Member: Light-independent protochlorophyllide reductase subunit B, gene bchB (Cvib_0282), UniProt A4SCU5, EC 1.3.7.7
  chlorophyllide a + oxidized 2[4Fe-4S]-[ferredoxin] + 2 ADP + 2 phosphate = protochlorophyllide a + reduced 2[4Fe-4S]-[ferredoxin] + 2 ATP + 2 H2O [RHEA:28202]
  Cofactors: [4Fe-4S] cluster
  Function: Component of the dark-operative protochlorophyllide reductase (DPOR) that uses Mg-ATP and reduced ferredoxin to reduce ring D of protochlorophyllide (Pchlide) to form chlorophyllide a (Chlide). This reaction is light-independent. The NB-protein (BchN-BchB) is the catalytic component of the complex.
  Evidence for the pathway: by sequence model
Member: Light-independent protochlorophyllide reductase iron-sulfur ATP-binding protein, gene bchL (Cvib_0283), UniProt A4SCU6, EC 1.3.7.7
  chlorophyllide a + oxidized 2[4Fe-4S]-[ferredoxin] + 2 ADP + 2 phosphate = protochlorophyllide a + reduced 2[4Fe-4S]-[ferredoxin] + 2 ATP + 2 H2O [RHEA:28202]
  Cofactors: [4Fe-4S] cluster
  Function: Component of the dark-operative protochlorophyllide reductase (DPOR) that uses Mg-ATP and reduced ferredoxin to reduce ring D of protochlorophyllide (Pchlide) to form chlorophyllide a (Chlide). This reaction is light-independent. The L component serves as a unique electron donor to the NB-component of the complex, and binds Mg-ATP.
  Evidence for the pathway: by sequence model

Pathway: bacteriochlorophyll biosynthesis (light-independent) (porphyrin-containing compound metabolism) in Chlorobium phaeovibrioides (strain DSM 265 / 1930) (Prosthecochloris vibrioformis (strain DSM 265)).
